Pathway figure: Bacterial manipulation of mitochondrial cell death pathways
Paper: Cell death and infection: A double-edged sword for host and pathogen survival. Hiroshi Ashida, et al. J Cell Biol. 2011 Dec 12;195(6):931-942. PMC3241725, F2
Candidate Homo sapiens genes, from OCR of the figure and alias matching: EGFR, BAD, BAX, SDHA, BCL2, GRB2, CRK, BNIP3, CASP9, CASP3

Caption: Bacterial manipulation of mitochondrial cell death pathways. Legionella deliver SidF and SdhA. SidF interacts with two pro-apoptotic proteins, BNIP3 and Bcl-rambo, and inhibits apoptotic signaling. SdhA inhibits host cell death and enhances bacterial survival and replication by an as yet unknown mechanism. A. phagocytophilum delivers Ats-1 and prevents the loss of mitochondrial membrane potential (MMP) and Bax translocation to the mitochondria to inhibit apoptosis. EPEC delivers NleH, which interacts with Bax inhibitor 1 (BI-1) and blocks epithelial apoptosis. Chlamydia secrete CPAF, which degrades the pro-apoptotic BH3-only proteins, thereby blocking the release of cytochrome c from the mitochondria. Chlamydia infection also inhibits the function of the pro-apoptotic protein Bad by causing its phosphorylation by Akt and mislocalization to Chlamydia inclusion vacuoles via its interaction with 14-3-3β and IncG. H. pylori delivers the T4SS effector CagA to attenuate epithelial cell apoptosis. The CagA and Grb2 or Crk interaction stimulates the ERK1/2 pathway and up-regulates the production of the anti-apoptotic factor MCL-1. H. pylori activates EGFR, thereby up-regulating anti-apoptotic signaling involving Akt and Bcl2.
